Causal activity model. Organism: Homo sapiens.

1. ubiquitin protein ligase activity, enabled by TRIM21 [direct assay: PMID 36426955]
   input: IFI27 [PMID 36426955]
   occurs in: cytoplasm [PMID 16316627]
   part of: protein K6-linked ubiquitination (part of pyroptotic inflammatory response) [PMID 36426955]
   directly positively regulates (+) step 2 (IFI27 molecular adaptor activity) [direct assay: PMID 36426955]
2. molecular adaptor activity, enabled by IFI27 [direct assay: PMID 27194766]
   occurs in: mitochondrion [PMID 36426955]
   part of: pyroptotic inflammatory response [PMID 36426955]
   is causally upstream of, positive effect (+) step 3 (CASP3 cysteine-type endopeptidase activity) [direct assay: PMID 27194766]
3. cysteine-type endopeptidase activity, enabled by CASP3 [direct assay: PMID 16920334]
   input: GSDME [PMID 33852854]
   occurs in: cytoplasm [PMID 17167422]
   part of: pyroptotic inflammatory response (part of protein maturation) [PMID 36426955]
   directly positively regulates (+) step 4 (GSDME wide pore channel activity) [direct assay: PMID 16920334]
4. wide pore channel activity, enabled by GSDME [direct assay: PMID 35594856]
   occurs in: plasma membrane [PMID 28459430]
   part of: pyroptotic inflammatory response [PMID 35594856]

Gene products: CASP3, GSDME, IFI27, TRIM21

Model: Isg12a K6-ubiquitination by TRIM21 leading to pyroptosis (Human)